MNXR166612: reaction in the MetaNetX namespace

Reaction: H(+) (MNXM1) + alpha-D-Glc-(1->3)-[L-alpha-D-Hep-(1->7)]-4-O-PO3(2-)-L-alpha-D-Hep-(1->3)-4-O-PO3(2-)-L-alpha-D-Hep-(1->5)-[alpha-Kdo-(2->4)]-alpha-Kdo-(2->6)-lipid A (MNXM3609) + ADP (MNXM40333) = alpha-D-Glc-(1->3)-[L-alpha-D-Hep-(1->7)]-L-alpha-D-Hep-(1->3)-4-O-PO3(2-)-L-alpha-D-Hep-(1->5)-[alpha-Kdo-(2->4)]-alpha-Kdo-(2->6)-lipid A (MNXM3608) + ATP (MNXM3)
Mass and charge balanced.

The same reaction in each source database:
- Rhea 29931: alpha-D-Glc-(1->3)-[L-alpha-D-Hep-(1->7)]-L-alpha-D-Hep-(1->3)-4-O-PO3(2-)-L-alpha-D-Hep-(1->5)-[alpha-Kdo-(2->4)]-alpha-Kdo-(2->6)-lipid A + ATP = alpha-D-Glc-(1->3)-[L-alpha-D-Hep-(1->7)]-4-O-PO3(2-)-L-alpha-D-Hep-(1->3)-4-O-PO3(2-)-L-alpha-D-Hep-(1->5)-[alpha-Kdo-(2->4)]-alpha-Kdo-(2->6)-lipid A + ADP + H(+)
